Kinetic measurements of one enzymatic reaction
Arabidopsis thaliana: hydroperoxide dehydratase (EC 4.2.1.92), CYP74A (Q96242). Source: Allene oxide synthase from Arabidopsis thaliana (CYP74A1) exhibits dual specificity that is regulated by monomer-micelle association (PMID 16831431).
  forward direction; recombinant; pH 6.5, 25 °C; kcat 4.2 ± 0.2 s^-1, kcat/Km((9Z,11E)-(13S)-13-Hydroperoxyoctadeca-9,11-dienoate) 9e+05 M^-1 s^-1, Km((9Z,11E)-(13S)-13-Hydroperoxyoctadeca-9,11-dienoate) 4.8e-06 ± 7e-07 M
  forward direction; recombinant; pH 6.5, 25 °C; Km((9Z,11E)-(13S)-13-Hydroperoxyoctadeca-9,11-dienoate) 2.8e-05 ± 4e-06 M, kcat 226 ± 9 s^-1, kcat/Km((9Z,11E)-(13S)-13-Hydroperoxyoctadeca-9,11-dienoate) 8.1e+06 M^-1 s^-1

Reaction: (9Z,11E)-(13S)-13-Hydroperoxyoctadeca-9,11-dienoate <-> H2O + Epoxide (SABIO-RK)
MetaNetX Reaction: MNXR130220